Design of an artificially concise multi-enzyme cascade for the biosynthesis of natural and halogenated protoberberine alkaloids
A concise enzyme cascade enables the manufacture of natural and halogenated protoberberine alkaloids. Fei Li, et al. Nat Commun. 2025;16(NA). PMC11847921, F1

a Representative plant-derived alkaloids. b Natural biosynthetic pathway of representative Rotundine in plants. PPP: Pentose phosphate pathway; EMP: Embedn-Meyerhof-Parnas pathway (glycolysis pathway); E4P: erythrose-4-phosphate; PEP: phosphoenolpyruvate; DHS: 3-deoxy-d-arabino-heptulosonate-7-phosphate synthase; EPSPS: 5-enolpyruvylshikimate-3-phosphate synthase; CM: chorismate mutase; PDH: prephenate-specific TyrA dehydrogenase; TyrAT: Tyr aminotransferase; TyrH: tyrosine hydroxylase; DODC: DOPA decarboxylase; PPDC: phenylpyruvate decarboxylase; 4HPAAs: 4-HPAA synthase; 4HPP: 4-hydroxyphenylpyruvate; 4HPAA: 4-hydroxyphenylacetaldehyde. c Design of an artificial multi-enzyme cascade for biosynthsizing various protoberberine alkaloids with the BIA, MT, BBE and S9OMT modules. CAR carboxylic acid reductase, Sfp phosphopantetheine transferase, NCS norcoclaurine synthase, 6OMT 6-O-methyl transferase, CNMT coclaurine-N-methyl transferase, BBE berberine bridge enzyme, S9OMT scoulerine 9-O-methyl transferase

Possible Homo sapiens genes, matched automatically to the figure's text: ELL, DHPS, PIEZO1, PDP1, DLAT, DLD, PDHA1, PDHA2, PDHB, PDHX, MAEA, PAEP, PREP, PTPN22
